Organism: Methylorubrum extorquens (strain PA1) (Methylobacterium extorquens)

Member: Lipoprotein signal peptidase, gene lspA (Mext_2326), UniProt A9W565, EC 3.4.23.36
  Release of signal peptides from bacterial membrane prolipoproteins. Hydrolyzes -Xaa-Yaa-Zaa-|-(S,diacylglyceryl)Cys-, in which Xaa is hydrophobic (preferably Leu), and Yaa (Ala or Ser) and Zaa (Gly or Ala) have small, neutral side chains.
  Location: Cell inner membrane; Multi-pass membrane protein
  Evidence for the pathway: by sequence model

Pathway: lipoprotein biosynthesis (signal peptide cleavage) (protein modification) in Methylorubrum extorquens (strain PA1) (Methylobacterium extorquens).
